Possible Homo sapiens genes, matched automatically to the figure's text: CAT, BAX, GSK3B
Possible Mus musculus genes, matched automatically to the figure's text: Cat, Bax, It, Gsk3b

Caption: Mechanism for the protective effects of safranal. Red arrow, damage caused by H/R. The direction of the red arrow represents the trend of oxidative stress- and apoptosis-related indicators, and PI3K/AKT/GSK3β pathway protein expression caused by H/R. Blue arrow, protective effect of SFR. The direction of the blue arrow represents the effect of SFR on indicators associated with oxidative stress and apoptosis, and PI3K/AKT/GSK3β pathway protein expression. ROS, reactive oxygen species; H/R, hypoxia/reoxygenation; SOD, superoxide dismutase; MDA, malondialdehyde; CAT, catalase; GSH-Px, glutathione peroxidase; LDH, lactate dehydrogenase; CK-MB, creatine kinase-MB.
Paper: Protective effects of safranal on hypoxia/reoxygenation-induced injury in H9c2 cardiac myoblasts via the PI3K/AKT/GSK3β signaling pathway. Hefei Wang, et al. Exp Ther Med. 2021 Dec;22(6):1400. PMC8524664, F10
Pathway figure: Protective effects of safranal on hypoxia/reoxygenation-induced injury in H9c2 cardiac myoblasts via the PI3K/AKT/GSK3B signaling pathway
